Pathway figure: Mitochondrial dynamics and tumor drug resistance
Paper: Mitochondria and tumorigenesis: Molecular basis and therapeutic implications. Chen Huang, et al. Genes Dis. 2026 Jan;13(1). PMC12508591, F4
Automatic matches of the figure's words to Homo sapiens gene names (unchecked): NRF1, FUNDC1, BNIP3

Caption: Mitochondrial dynamics and tumor drug resistance. In mitochondrial fusion, MFN1/2 participates in OMM fusion, and then OPA1 mediates IMM fusion and finally completes the mitochondrial fusion process.3,154,171 In mitochondrial fission, ER first marks the fission site, and then DRP1 assembles and mediates mitochondrial fission here.3,154,171 Mitochondria fusion and fission can, respectively, maintain mitochondrial cristae structure and increase ROS, eventually leading to increased drug resistance in tumors. In the nucleus, PGC-1 interacts with Nrf1/2, resulting in mtDNA transcription, replication, and translation,156,157 and vemurafenib, ERR/antagonist, etc., can inhibit this process.275 Mitophagy is mainly mediated through two pathways: the Ub-dependent pathway and the Ub-independent pathway. The former's proteins on mitochondrial membrane are ubiquitinated by PINK1/Parkin and delivered to autophagosome membrane through connexins NDP52/OPTN/p62/TAX1BP1, while the latter's mitochondrial membrane is directly bound to LC3 by NIX/FUNDC1/BNIP3.162,163 Mitochondria are wrapped by an autophagosome, and then fused with a lysosome to finally complete mitophagy.162,163 Oroxylin A, HCQ, Lys05, PIK-III, Gossypol, Phenoformin, etc., can inhibit this process.167,168,276 Mito-associated ER membranes refer to specialized regions where the membranes of the ER and mitochondria are closely apposed or in direct contact.175, 176, 177 IP3R on ER membrane and VDACs on mitochondrial membrane form IP3R-GRP75-VDACs complex via GRP75 connection, which can mediate the transfer of Ca2+ from ER to mitochondria.178, 179, 180,192 This is promoted by cisplatin and inhibited by Bcl-2.192, 193, 194 The transfer of Ca2+ can produce calcium overload in the mitochondria and lead to apoptosis through CytC release or ROS production.188,189 OMM, outer mitochondrial membrane; MFN, mitofusin; IMM, inner mitochondrial membrane; OPA1, optic atrophy 1; ER, endoplasmic reticulum; DRP1, dynamin-related protein 1; ROS, reactive oxygen species; PGC-1, peroxisome proliferator-activated receptor-γ coactivator-1; Nrf1/2, nuclear respiratory factor 1/2; LC3, light chain 3 protein; NDP52, nuclear dot protein 52; OPTN, optineurin; p62, sequestosome-1; TAX1BP1, Tax1-binding protein 1; Ub, ubiquitin; PINK1, PTEN induced putative kinase 1; NIX, NIP3-like protein X; FUNDC1, FUN14 domain-containing 1; BNIP3, BCL2-interacting protein 3; IP3R, inositol 1,4, 5-trisphosphatereceptor; GRP75, glucose-regulated protein 75; VDAC, voltage-dependent anion channel; Bcl-2, B-cell lymphoma-2; CytC, cytochrome C
